Reaction: GmhA + HddA <-> Enzyme-complex (SABIO-RK)

Mycobacterium tuberculosis: D-sedoheptulose 7-phosphate isomerase (EC 5.3.1.28), gmhA (P9WGG1), hddA (O53637). Source: Structural and functional characterization of M. tuberculosis sedoheptulose-7-phosphate isomerase, a critical enzyme involved in lipopolysaccharide biosynthetic pathway (PMID 33257730).
  HddA + GmhA => Enzyme-complex